Curated chemical-gene interactions, Comparative Toxicogenomics Database
Organism: Homo sapiens

The compound results in decreased activity of protein:
- KCNE1, KCNH2 (PMID 11862331)
- SLC2A1 (PMID 10590023)
- TNF (PMID 17545946)

The compound results in decreased phosphorylation of protein:
- MAPK1, MAPK3 (PMID 15263067)

Interactions in context:
- FOLH1 protein results in increased susceptibility to the compound (PMID 15387974)
- Hexachlorocyclohexane inhibits the reaction [the compound promotes the reaction [gamma-Aminobutyric Acid results in increased activity of [GABRA1 protein binds to GABRB3 protein binds to GABRG2 protein]]] (PMID 9316872)
- Hexachlorocyclohexane inhibits the reaction [the compound results in increased activity of [GABRA1 protein binds to GABRB3 protein binds to GABRG2 protein]] (PMID 9316872)
- the compound promotes the reaction [gamma-Aminobutyric Acid results in increased activity of [GABRA1 binds to GABRB1 binds to GABRE]] (PMID 10049148)
- the compound promotes the reaction [gamma-Aminobutyric Acid results in increased activity of [GABRA1 binds to GABRB1 binds to GABRG2]] (PMID 10049148)
- the compound promotes the reaction [gamma-Aminobutyric Acid results in increased activity of [GABRA1 protein binds to GABRB3 protein binds to GABRG2 protein]] (PMID 9316872)
- the compound results in increased activity of [GABRA1 binds to GABRB1 binds to GABRE] (PMID 10049148)
- the compound results in increased activity of [GABRA1 binds to GABRB1 binds to GABRG2] (PMID 10049148)
- the compound results in increased activity of [GABRA1 protein binds to GABRB3 protein binds to GABRG2 protein] (PMID 9316872)
- [Propofol co-treated with the compound] promotes the reaction [gamma-Aminobutyric Acid results in increased activity of [GABRA1 protein binds to GABRB3 protein binds to GABRG2 protein]] (PMID 9316872)
- the compound inhibits the reaction [[Tetradecanoylphorbol Acetate co-treated with Ionomycin] results in increased expression of JUN mRNA] (PMID 15263067)
- the compound inhibits the reaction [[Tetradecanoylphorbol Acetate co-treated with Ionomycin] results in increased activity of KRAS protein] (PMID 15263067)
- the compound binds to and results in increased activity of NR1I2 protein (PMID 15039302)
- the compound inhibits the reaction [Guanosine 5'-O-(3-Thiotriphosphate) results in increased activity of RAC1 protein] (PMID 15263067)
- the compound inhibits the reaction [SLC2A1 protein results in increased uptake of 3-O-Methylglucose] (PMID 10590023)
- the compound promotes the reaction [SLC2A1 gene polymorphism results in decreased uptake of 3-O-Methylglucose] (PMID 10590023)

Effects on cell and tissue processes:
- the compound promotes the reaction [Calcitriol results in increased cell differentiation], in HL-60 Cells (PMID 1648909)
- the compound promotes the reaction [Tretinoin results in increased cell differentiation], in HL-60 Cells (PMID 1648909)

Compound: Pentobarbital (MeSH D010424)
